Regulog: BirA - Oceanospirillales/Alteromonadales
Species: Oceanospirillales/Alteromonadales
Database: RegPrecise 3
Biological process: Biotin biosynthesis
Effector: Biotin
Regulator family: BirA
Regulator type: Transcription factor
Regulation mode: repressor
Genomes: Marinobacter aqueolei (5 genes); Saccharophagus degradans 2-40 (4 genes); Oceanobacter sp. RED65 (5 genes); Marinobacter sp. ELB17 (7 genes); Chromohalobacter salexigens DSM 3043 (6 genes); Reinekea sp. MED297 (6 genes); Hahella chejuensis KCTC 2396 (6 genes); Teredinibacter turnerae T7901 (5 genes); Alcanivorax borkumensis SK2 (6 genes); Marinomonas sp. MWYL1 (7 genes); Cellvibrio japonicus Ueda107 (5 genes)
Most common sites: CTGTCAACC-(14)-GGTTAACAG, CTGTTAACC-(14)-GGTTGACAG, CTGTTAACC-(14)-GGTTTACGG, CCGTAAACC-(14)-GGTTAACAG, CTGTCAACC-(15)-GGTTTACAA, TTGTAAACC-(15)-GGTTGACAG

Regulated gene orthologs, most conserved first:
- bioB (Biotin synthase (EC 2.8.1.6)): 11 of 11 genomes (Maqu_2756, Sde_3139, RED65_04570, MELB17_06979, Csal_1167, MED297_08751, HCH_05371, TERTU_0490, ABO_2220, Mmwyl1_3457, CJA_0426)
- bioD (Dethiobiotin synthetase (EC 6.3.3.3)): 10 of 11 genomes (Maqu_2753, RED65_04550, MELB17_06999, Csal_1163, MED297_08771, HCH_05366, TERTU_0493, ABO_2216, Mmwyl1_3453, CJA_0429)
- COG1040 (Competence protein F homolog, phosphoribosyltransferase domain): 9 of 11 genomes (Maqu_2757, Sde_3140, MELB17_06974, MED297_08746, HCH_05372, TERTU_0489, ABO_2221, Mmwyl1_3458, CJA_0425)
- bioC (Biotin synthesis protein BioC): 8 of 11 genomes (Maqu_2754, RED65_04555, MELB17_06994, Csal_1164, MED297_08766, HCH_05368, ABO_2217, Mmwyl1_3454)
- bioH (Biotin synthesis protein BioH): 7 of 11 genomes (RED65_04560, MELB17_06989, Csal_1165, MED297_08761, HCH_05369, ABO_2218, Mmwyl1_3455)
- bioF (8-amino-7-oxononanoate synthase (EC 2.3.1.47)): 4 of 11 genomes (HCH_05370, TERTU_0491, ABO_2219, CJA_0427)
- bioHC (Biotin synthesis protein BioH / Biotin synthesis protein BioC): 3 of 11 genomes (Sde_3137, TERTU_0492, CJA_0428)
- bioA (Adenosylmethionine-8-amino-7-oxononanoate aminotransferase (EC 2.6.1.62)): 3 of 11 genomes (MELB17_04752, Csal_1162, Mmwyl1_3459)
